Organism: Homo sapiens
Source: PhosphoSitePlus disease-associated sites

Proteins with increased modification (7):
- ATF4 (activating transcription factor 4): S245-p increased (lymph node metastasis and advanced stages); PMID 23975372
- CRK (CRK proto-oncogene, adaptor protein): S41-p increased (Higher in later stages vs lower stage,  inverse correlation with E-cadherin/p120-catenin expression); PMID 25956913
- ECT2 (epithelial cell transforming 2): T359-p increased; PMID 21189248
- EGFR (epidermal growth factor receptor): Y1016-p increased (Mutations in EGFR in NSCLC patients affect Y1016 and Y1197 phosphorylation.); Y1197-p increased (Mutations in EGFR in NSCLC patients affect Y1016 and Y1197 phosphorylation.); Y869-p increased; Y1092-p increased; S768-p mutation of site; Y1092-p increased (poor prognosis); PMID 19002495, 17653080, 28724430
- GLS (glutaminase): S314-p increased (poor survival of NSCLC patients); PMID 29515166
- PAK1 (p21 (RAC1) activated kinase 1): T423-p increased (Higher in later stages vs lower stage,  inverse correlation with E-cadherin/p120-catenin expression); PMID 25956913
- SCD (stearoyl-CoA desaturase): Y55-p increased (poor prognosis); PMID 28724430

Disease: non-small cell lung cancer
